dTDP-D-fucose (cpd04496) in ModelSEED biochemistry

formula C16H24N2O15P2, charge -2, mass 546.0; SMILES Cc1cn([C@H]2C[C@H](O)[C@@H](COP(=O)([O-])OP(=O)([O-])O[C@H]3O[C@H](C)[C@H](O)[C@H](O)[C@H]3O)O2)c(=O)[nH]c1=O; InChIKey ZOSQFDVXNQFKBY-FQLHZTMTSA-L

Synonyms: dTDP-alpha-D-Fuc(2-); dTDP-alpha-D-Fucp(2-); dTDP-alpha-D-fucopyranose; dTDP-alpha-D-fucopyranose(2-); dTDP-alpha-D-fucose; thymidine 5'-[3-(6-deoxy-alpha-D-galactopyranosyl) diphosphate]; thymidine 5'-[3-(alpha-D-fucopyranosyl) diphosphate]

KEGG C07277; MetaCyc DTDP-D-FUCOSE; ChEBI 73933

Consumed in:
- NADP + dTDP-D-fucose <=> NADPH + H+ + dTDP-4-oxo-6-deoxy-D-glucose (rxn03957, EC 1.1.1.266)
- dTDP-D-fucose <=> dTDP-alpha-D-fucofuranose (rxn40307, EC 5.4.99.59)
- dTDP-D-fucose <=> dTDP-D-beta-fucofuranose (rxn44834, EC 5.4.99.59)
- dTDP-D-fucose + NAD-P-OR-NOP <=> H+ + dTDP-4-oxo-6-deoxy-D-glucose + NADH-P-OR-NOP (rxn45914)
- NAD + dTDP-D-fucose <=> NADH + H+ + dTDP-4-oxo-6-deoxy-D-glucose (rxn50524)